ethofenprox
Aedes aegypti, Comparative Toxicogenomics Database, MeSH C076840

Interactions in context:
- PARA protein affects the susceptibility to ethofenprox (PMID 29064635)
